IL1RN: pathway-derived functional interactions
Reactome functional interaction network. Organism: Homo sapiens.

- IL1RN inhibits (-) [inhibition, same complex, shared input] IL1R1.
- IL1RN inhibits (-) [inhibition] IL1A, IL1B, IL1RAP, IRAK1, MYD88, TOLLIP.
- IL1RN is acted on by [expression control] CEBPB, FOS, FOSL1, HNF4A, NFKB1, SPI1, TCF12.
- IL1RN is functionally linked, without direction, to [same complex, shared input] IL1R2.